# Doxylamine (INN)
KEGG drug D07878

Properties:
* Formula: C17H22N2O
* Exact mass: 270.1732
* Mol weight: 270.3694

Efficacy:
* Antiallergic, Sedative-hypnotic, H1 receptor antagonist

Targets:
* HRH1

Pathways of the targets:
* Neuroactive ligand-receptor interaction (hsa04080)
* Inflammatory mediator regulation of TRP channels (hsa04750)

Interactions:
* Drug interaction

Class:
* Anti-allergic agent
* DG01557  Histamine receptor antagonist
* DG01482  Histamine receptor H1 antagonist

Classification:
* Anatomical Therapeutic Chemical (ATC) classification > R RESPIRATORY SYSTEM > R06 ANTIHISTAMINES FOR SYSTEMIC USE > R06A ANTIHISTAMINES FOR SYSTEMIC USE > R06AA Aminoalkyl ethers > R06AA09 Doxylamine
* Drug groups > Anti-allergic agent > DG01557  Histamine receptor antagonist > DG01482  Histamine receptor H1 antagonist > DG01096  Doxylamine
* Target-based classification of drugs > G Protein-coupled receptors > Rhodopsin family > Histamine > HRH1

Comment:
* ATC code: R06AA09
* Chemical structure group: DG01096

Cross-references:
* CAS: 469-21-6
* PubChem: 96024574
* ChEBI: 51380
* LigandBox: D07878
* NIKKAJI: J5.925K
